Organism: Escherichia coli K-12
Assembly: Heterotetramer

Components:
1. fadA (3-ketoacyl-CoA thiolase FadA, UniProt P21151), 2 copies
2. fadB (Fatty acid oxidation complex subunit alpha, UniProt P21177), 2 copies

EC: 2.3.1.16, 4.2.1.17, 1.1.1.35, 5.1.2.3, 5.3.3.8
Evidence: biological system reconstruction evidence based on inference from background scientific knowledge used in manual assertion (ECO:0005547)
References: PMID 368024, PMID 3523188

Complex: fadBA fatty acid oxidation complex, aerobic conditions
Complex Portal accession: CPX-3964
Also called: Fatty acid oxidation complex FADA/B; Aerobic fatty acid oxidation complex

Catalyzes the final step of fatty acid oxidation in the beta-oxidation pathway. The beta-oxidation pathway acts in a cyclic fashion, in which each cycle results in shortening the input acyl-CoA by two carbon atoms to give acetyl-CoA. Produced acetyl-CoA molecules enter the citric acid cycle (Krebs cycle) to be oxidized for energy production. This complex has five separate enzymatic activities including hydration, oxidation and thiolytic cleavage functions. Escherichia coli uses fatty acids as a sole carbon and energy source during aerobic growth.

Gene Ontology: acetyl-CoA C-acyltransferase activity (GO:0003988); 3-hydroxybutyryl-CoA epimerase activity (GO:0008692); dodecenoyl-CoA delta-isomerase activity (GO:0004165); enoyl-CoA hydratase activity (GO:0004300); long-chain-3-hydroxyacyl-CoA dehydrogenase activity (GO:0016509); fatty acid beta-oxidation (GO:0006635); fatty acid beta-oxidation multienzyme complex (GO:0036125)